Reaction: NADH (MNXM10) + indole-3-pyruvate (MNXM315) = I3L (MNXM11851) + NAD(+) (MNXM8)
Not balanced or not checked.
Compounds:
- NADH (MNXM10; chebi:57945), C21H27N7O14P2, charge -2, SMILES NC(=O)C1=CN([C@@H]2O[C@H](COP(=O)([O-])OP(=O)([O-])OC[C@H]3O[C@@H](N4C=NC5=C4N=CN=C5N)[C@H](O)[C@@H]3O)[C@@H](O)[C@H]2O)C=CC1
- indole-3-pyruvate (MNXM315; chebi:17640), C11H8NO3, charge -1, SMILES O=C([O-])C(=O)CC1=CNC2=C1C=CC=C2
- I3L (MNXM11851; seedM:cpd16243)
- NAD(+) (MNXM8; chebi:57540), C21H26N7O14P2, charge -1, SMILES NC(=O)C1=CC=C[N+]([C@@H]2O[C@H](COP(=O)([O-])OP(=O)([O-])OC[C@H]3O[C@@H](N4C=NC5=C4N=CN=C5N)[C@H](O)[C@@H]3O)[C@@H](O)[C@H]2O)=C1

The same reaction in each source database:
- ModelSEED: NADH + H+ + Indolepyruvate = NAD + I3L

Names: Indole pyruvate dehydrogenase; rll_600

Source identifiers: ModelSEED rxn11351
MetaNetX MNXR136629
